DHTKD1 (Homo sapiens): relations recorded in PathBank
These relations were computed from reaction records, so a cited paper may support only one of the underlying steps.

DHTKD1 catalyses a step that follows the step catalysed by ALAS1 [PMID 1939222, 2095458, 2188967, 9727038, 11752427, 15946682 and 2 more]; CRAT [PMID 12526798, 23141293]; GCAT [PMID 23141293]; GLYAT [PMID 931988, 2188967, 3705620, 7802672, 9727038, 11752427 and 2 more]; GPAM [PMID 23141293]; GPT; GPT2; HIBCH [PMID 2188967, 8824301, 9727038, 11752427, 13457352, 15946682 and 1 more]; HMGCS2 [PMID 2188967, 7893153, 9727038, 11479731, 11752427, 15946682 and 1 more]; OAT; PPT1; SLC25A11.
DHTKD1 catalyses a step that precedes the step catalysed by OXCT1.